Automatic matches of the figure's words to Homo sapiens gene names (unchecked): CD86, CD80, APC, CD4, IFNG

Caption: Schematic representation of complement-mediated effects on T cells and APCs. C3aR/C5aR signaling on both APC and T cells activates the AKT pathway by phosphorylation (among other pathways). AKT activation on the APC stimulates maturation, cytokine production, and B7 costimulatory molecule expression. AKT activation on the T cell directly promotes IFN-γ secretion, reduces susceptibility to apoptosis, and promotes cell proliferation and reduces iTreg generation and stability. In this manner, C3aR/C5aR stimulation directly and indirectly promotes T-cell maturation with an expanded effector repertoire. Modified with permission from Kwan et al.
Paper: Complement Regulation of T-Cell Alloimmunity. Paolo Cravedi, et al. Semin Nephrol. ;33(6):10.1016/j.semnephrol.2013.08.007. PMC3884575, F2
Pathway figure: Schematic representation of complement-mediated effects on T cells and APCs
